MNXR186513: reaction in the MetaNetX namespace

Reaction: UDP (MNXM1102128) + H(+) (MNXM1) + a beta-D-glucosylceramide (MNXM55199) = Ceramides (MNXM1106783) + UDP-alpha-D-glucose (MNXM1364019)
Mass and charge balanced.
Compounds:
- UDP (MNXM1102128; chebi:58223), C9H11N2O12P2, charge -3, SMILES O=C1C=CN([C@@H]2O[C@H](COP(=O)([O-])OP(=O)([O-])[O-])[C@@H](O)[C@H]2O)C(=O)N1
- H(+) (MNXM1; mnx:PROTON), H, charge 1, SMILES [H+]
- a beta-D-glucosylceramide (MNXM55199; chebi:83264), C10H17NO8*2, charge 0, SMILES [*]C(=O)N[C@@H](CO[C@@H]1O[C@H](CO)[C@@H](O)[C@H](O)[C@H]1O)[C@@H]([*])O
- Ceramides (MNXM1106783; seedM:cpd26685), C4H7NO3*2, charge 0, SMILES [*]C(=O)N[C@@H](CO)[C@@H]([*])O
- UDP-alpha-D-glucose (MNXM1364019; chebi:58885), C15H22N2O17P2, charge -2, SMILES O=C1C=CN([C@@H]2O[C@H](COP(=O)([O-])OP(=O)([O-])O[C@H]3O[C@H](CO)[C@@H](O)[C@H](O)[C@H]3O)[C@@H](O)[C@H]2O)C(=O)N1

The same reaction in each source database:
- ModelSEED rxn45802: UDP-glucose + Ceramides = UDP + Glucosyl-ceramides
